Target: PDRG1
Organism: Homo sapiens
Identifier: Q9NUG6
Protein name: p53 and DNA damage-regulated protein 1

Regulation collected from pathway and interaction resources:
- MAP3K3 (Mitogen-activated protein kinase kinase kinase 3) acts on PDRG1 [PhosphoPoint, SPIKE; PMID 14743216, 17145710]
- POU2F1 (POU domain, class 2, transcription factor 1) induces transcription of PDRG1 [ExTRI, NTNU.Curated; PMID 14562055]
- hsa-miR-214 targets the mRNA of PDRG1 [ncRDeathDB; PMID 25706919]
- hsa-miR-214* targets the mRNA of PDRG1 [ncRDeathDB; PMID 25706919]
- Binding partners, no direction known: PFDN2 [HINT, IntAct; PMID 33961781, 25036637]

Intercellular roles and location: intracellular